Text mining of the figure suggests these Homo sapiens genes: G6PD, ALDOA, GAPDH

Caption: Glycolysis (GL, purple arrows) and gluconeogenesis (GN, grass green arrows); pentose-phosphate pathway (PPP, broken purple arrows); tricarboxylic acid cycle (TCA, blue circle) other catabolic reactions that occur in the mitochondrion and in the cytosol (black arrows). Anabolic reactions leading to amino acids, nucleotides, and lipids are indicated by broken thick black arrows. Metabolites are marked in black. Enzymes identified in our study are marked in red, while other enzymes are marked in blue. Abbreviations: HK, hexokinase; PFK, phosphofructokinase; FBP, fructose bisphosphatase; PK, pyruvate kinase; PDH, pyruvate dehydrogenase complex; PCK, PEP-carboxylase; PPI, phosphohexose isomerase; TPI, triose phosphate isomerase; PGK, phosphoglycerate kinase; GAPDH, glyceraldehydes 3-phosphate dehydrogenase; PC, pyruvate carboxylase; LDH, lactate dehydrogenase; PEPCK, phosphoenol pyruvate carboxykinase; G6PD, glucose-6-phosphate dehydrogenase; ALDOA, fructose-biphosphate aldolase; PGK, phosphoglycerate kinase; PGAM, phosphoglycerate mutase; ENO, enolase; G6Pase, glucose 6-phosphatase; G6PD, glucose-6-phosphate dehydrogenase; 6GPDH, 6-phosphogluconatedehydrogenase. Gln, Glutanine; Asp, aspartic acid; Arg, arginine; Pro, proline; His, histidine; Ala, alanine; Tyr, tyrosine; Cys, cysteine; Ade, adenine; Hyp, hypoxanthine.
Paper: Transcriptome Profiles of the Protoscoleces of Echinococcus granulosus Reveal that Excretory-Secretory Products Are Essential to Metabolic Adaptation. Wei Pan, et al. PLoS Negl Trop Dis. 2014 Dec;8(12):e3392. PMC4263413, Figure 1
Pathway figure: Transcriptome Profiles of the Protoscoleces of Echinococcus granulosus Reveal that Excretory-Secretory Products Are Essential to Metabolic Adaptation
